GMP biosynthesis in Paraburkholderia phytofirmans (strain DSM 17436 / LMG 22146 / PsJN) (Burkholderia phytofirmans)

Class: Purine metabolism

Sub-pathway: GMP from XMP (L-Gln route)
Step 1 of 1: GMP synthase [glutamine-hydrolyzing], gene guaA (Bphyt_2429), UniProt B2T5G8, EC 6.3.5.2
  XMP + L-glutamine + ATP + H2O = GMP + L-glutamate + AMP + diphosphate + 2 H(+) [RHEA:11680]
  Evidence for the pathway: by sequence model
